Reaction: adenosine 3',5'-bisphosphate + Rhamnetin 3-sulfate = 3'-phosphoadenylyl sulfate + rhamnetin
Not balanced or not checked.
Compounds:
- adenosine 3',5'-bisphosphate (MNXM1103458; chebi:58343), C10H11N5O10P2, charge -4, SMILES NC1=NC=NC2=C1N=CN2[C@@H]1O[C@H](COP(=O)([O-])[O-])[C@@H](OP(=O)([O-])[O-])[C@H]1O
- Rhamnetin 3-sulfate (MNXM169006; sabiorkM:27867)
- 3'-phosphoadenylyl sulfate (MNXM1104555; chebi:58339), C10H11N5O13P2S, charge -4, SMILES NC1=NC=NC2=C1N=CN2[C@@H]1O[C@H](COP(=O)([O-])OS(=O)(=O)[O-])[C@@H](OP(=O)([O-])[O-])[C@H]1O
- rhamnetin (MNXM80770; chebi:192706), C16H11O7, charge -1, SMILES COC1=CC2=C(C(=O)C([O-])=C(C3=CC(O)=C(O)C=C3)O2)C(O)=C1

The same reaction in each source database:
- SABIO-RK: 3'-Phosphoadenylyl sulfate + Rhamnetin = Adenosine 3',5'-bisphosphate + Rhamnetin 3-sulfate

Names: flavonol 3-sulfotransferase
EC numbers: 2.8.2.25 (flavonol 3-sulfotransferase)
Source identifiers: SABIO-RK 12650
MetaNetX MNXR131423
